Pathway figure: PI3K/AKT/mTOR cell signaling pathwayActivation of the membrane receptor stimulates PI3K, which generates signaling molecules that activate AKT
Paper: Translational drugs targeting cancer stem cells in triple-negative breast cancer. Felipe P. de Oliveira, et al. Mol Ther Oncol. 2025 Sep 18;33(3). PMC12269295, F8
Automatic matches of the figure's words to Homo sapiens gene names (unchecked): EGF, IGF1, PTEN, PDPK1

Caption: PI3K/AKT/mTOR cell signaling pathwayActivation of the membrane receptor stimulates PI3K, which generates signaling molecules that activate AKT. AKT promotes cell survival and growth by activating the mTOR pathway, which regulates protein synthesis and cellular metabolism
